Relations of Homo sapiens SNORD116-17 in Comparative Toxicogenomics Database, through Pathway Commons

SNORD116-17 is affected by benzo[a]pyrene [PMID 27901495].